MNXR124038: reaction in the MetaNetX namespace

Reaction: D-cystine [side 1] = D-cystine [side 2]
Mass and charge balanced. Transport between compartments.
Compounds:
- D-cystine (MNXM17062; chebi:35494), C6H12N2O4S2, charge 0, SMILES N[C@H](CSSC[C@@H](N)C(=O)O)C(=O)O

The same reaction in each source database:
- MetaCyc TRANS-RXN0-514: D-cystine [inside] => D-cystine [outside]
- ModelSEED rxn44550: D-cystine [inside] = D-cystine [outside]
